ADAMTS1
Type: protein
Organism: Homo sapiens
Identifier: Q9UHI8
Protein name: A disintegrin and metalloproteinase with thrombospondin motifs 1

Curated causal relations that act on it:
- ERG (Transcriptional regulator ERG) increases the expression of ADAMTS1 by transcriptional regulation (indirect).
  Evidence (PMID 19396168; Homo sapiens, HEK-293 cell): ADAMTS1 and CXCR4, two candidate genes strongly associated with cell migration, were upregulated in the presence of ERG overexpression.